Regulon: resD regulon
Organism: Bacillus subtilis subsp. subtilis str. 168
Source: Abasy Atlas
Regulator gene: BSU23120, two-component response regulator (ResD / ResE)

Activated targets (47):
- cydC (BSU38740), ATP-binding/permease protein CydC: weak evidence
- ykuP (BSU14170), flavodoxin-2: weak evidence
- ykuO (BSU14160), hypothetical protein: weak evidence
- ykuN (BSU14150), flavodoxin: weak evidence
- ykoP (BSU13360), hypothetical protein: weak evidence
- ymaB (BSU17400), hypothetical protein: weak evidence
- qcrB (BSU22550), menaquinol-cytochrome c reductase cytochrome b subunit: weak evidence
- ctaG (BSU14930), cytochrome c oxidase assembly factor CtaG: weak evidence
- ctaD (BSU14900), cytochrome c oxidase subunit 1: weak evidence
- qcrA (BSU22560), menaquinol-cytochrome c reductase iron-sulfur subunit: weak evidence
- ctaC (BSU14890), cytochrome c oxidase subunit 2: weak evidence
- nrdF (BSU17390), ribonucleoside-diphosphate reductase subunit beta: weak evidence
- ctaA (BSU14870), heme A synthase: weak evidence
- albA (BSU37370), antilisterial bacteriocin subtilosin biosynthesis protein AlbA: weak evidence
- nrdI (BSU17370), ribonucleotide reductase stimulatory protein NrdI: weak evidence
- albC (BSU37390), ABC transporter ATP-binding protein: weak evidence
- albB (BSU37380), antilisterial bacteriocin subtilosin biosynthesis protein AlbB: weak evidence
- albE (BSU37410), antilisterial bacteriocin subtilosin biosynthesis protein AlbE: weak evidence
- albD (BSU37400), antilisterial bacteriocin subtilosin biosynthesis protein AlbD: weak evidence
- albG (BSU37430), antilisterial bacteriocin subtilosin biosynthesis protein AlbG: weak evidence
- albF (BSU37420), zinc protease AlbF: weak evidence
- nrdE (BSU17380), ribonucleoside-diphosphate reductase subunit alpha: weak evidence
- resB (BSU23140), cytochrome c biogenesis protein ResB: weak evidence
- resC (BSU23130), cytochrome c biogenesis protein ResC: weak evidence
- cydB (BSU38750), cytochrome d ubiquinol oxidase subunit 2: weak evidence
- resA (BSU23150), thiol-disulfide oxidoreductase ResA: weak evidence
- cydD (BSU38730), ATP-binding/permease protein CydD: weak evidence
- BSU_misc_RNA_67, miscRNA: weak evidence
- resE (BSU23110), sensor histidine kinase: weak evidence
- ctaF (BSU14920), cytochrome c oxidase subunit 4B: weak evidence
- sboX (BSU37360), bacteriocin-like protein SboX: weak evidence
- new_1399409_1400187: weak evidence
- hmp (BSU13040), flavohemoprotein: weak evidence
- nasB (BSU03320), assimilatory nitrate reductase electron transfer subunit: weak evidence
- nasC (BSU03310), assimilatory nitrate reductase catalytic subunit: weak evidence
- yclJ (BSU03750), transcriptional regulator: weak evidence
- yclK (BSU03760), sensor histidine kinase: weak evidence
- nasF (BSU03280), uroporphyrinogen-iii C-methyltransferase: weak evidence
- nasD (BSU03300), nitrite reductase: weak evidence
- nasE (BSU03290), assimilatory nitrite reductase [NAD(P)H] small subunit: weak evidence
- cydA (BSU38760), cytochrome d ubiquinol oxidase subunit 1: weak evidence
- ctaB2 (BSU14880), protoheme IX farnesyltransferase 2: weak evidence
- sboA (BSU37350), subtilosin-A: weak evidence
- qcrC (BSU22540), menaquinol-cytochrome c reductase cytochrome b/c subunit: weak evidence
- ctaE (BSU14910), cytochrome c oxidase subunit 3: weak evidence
- fnr (BSU37310), anaerobic regulatory protein: weak evidence
- resD (BSU23120), transcriptional regulatory protein ResD: weak evidence

Repressed targets (5):
- yjlC (BSU12280), hypothetical protein: weak evidence
- yjlD (BSU12290), NADH dehydrogenase: weak evidence
- ywcE (BSU38130), spore morphogenesis and germination protein YwcE: weak evidence
- glpF (BSU09280), glycerol uptake facilitator protein: weak evidence
- glpK (BSU09290), glycerol kinase: weak evidence
